SynGO synapse annotation of Pias1
GO-CAM causal activity model. Organism: Mus musculus.
Rationale: Figure 1, 3: cultured hippocampal and cortical neurons were stained for PIAS1, synaptophysin (SYP) and PSD95 (DLG4) and imaged using both confocal and SIM super-resolution microscopy. PIAS1 was omnipresent at e.g. nucleus and cytoplasm, but also showed partial co-localization with pre- and post-synaptic marker proteins.. Experimental description: M&M: "For the preparation of primary hippocampal and cortical neurons we employed the protocol previously described by Colnaghi et al.26 Dissected hippocampi and cortexes from two-day-old CD1 mice were incubated ..." antibody: PIAS1 24.6 μg/mL (D33A7 XP; Cell Signaling, Danvers, MA, USA)
Gene products: Pias1

Annotated activities:
1. activity of Pias1 [PMID 34459572]
   occurs in: presynaptic cytosol (part of glutamatergic synapse (part of hippocampal formation)) [PMID 34459572]

2. activity of Pias1 [PMID 34459572]
   occurs in: presynaptic cytosol (part of glutamatergic synapse (part of cerebral cortex)) [PMID 34459572]